Pathway figure: General model for the RsmA-mediated global regulation in P
Paper: Determination of the regulon and identification of novel mRNA targets of Pseudomonas aeruginosa RsmA. Anja Brencic, et al. Mol Microbiol. ;72(3):612-632. PMC5567987, F11

Caption: General model for the RsmA-mediated global regulation in P. aeruginosa. P. aeruginosa RsmA is a part of the LadS/RetS/GacS/A/RsmY/Z/RsmA regulatory pathway in which LadS, RetS, and GacS/A modulate RsmA activity by regulating transcription of two small regulatory RNAs, RsmY and RsmZ. RsmY and RsmZ antagonize RsmA activity by competing with target mRNAs for RsmA binding. RsmA controls expression of more than 500 genes. Transcript levels of about two thirds these genes increase in the rsmA mutant or when RsmA is antagonized by RsmY and RsmZ. We propose that many of these genes are regulated by RsmA directly. On the other hand, we propose that the genes that are downregulated in the rsmA mutant or in the presence of high levels of RsmY and RsmZ are controlled by RsmA via indirect mechanisms. We propose that these mechanisms are specific to individual groups of genes and involve regulatory factors that are regulated by RsmA directly. Dashed lines – indirect regulation; Solid lines – direct regulation; white background – directly regulated genes; grey background – indirectly regulated genes.
